Thalidomide
Oryctolagus cuniculus, Comparative Toxicogenomics Database, MeSH D013792

Thalidomide results in decreased expression of mRNA:
- FGF10, FGF8, TWIST1 (PMID 12242718)

Thalidomide results in decreased activity of protein:
- NFKB1 (PMID 12242718)

Interactions in context:
- phenyl-N-tert-butylnitrone inhibits the reaction [Thalidomide results in decreased expression of FGF10 mRNA] (PMID 12242718)
- phenyl-N-tert-butylnitrone inhibits the reaction [Thalidomide results in decreased expression of FGF8 mRNA] (PMID 12242718)
- phenyl-N-tert-butylnitrone inhibits the reaction [Thalidomide results in decreased activity of [NFKB1 protein binds to RELA protein]] (PMID 14713331)
- Thalidomide results in decreased activity of [NFKB1 protein binds to RELA protein] (PMID 14713331)
- phenyl-N-tert-butylnitrone inhibits the reaction [Thalidomide results in decreased expression of TWIST1 mRNA] (PMID 12242718)

Effects on cell and tissue processes:
- [Thalidomide co-treated with CYP2B4 protein] results in increased apoptotic process, in Human Umbilical Vein Endothelial Cells (PMID 15221409)
- Thalidomide results in increased response to oxidative stress, in Limb Buds (PMID 12242718)
